MNXR121697: reaction in the MetaNetX namespace

Reaction: D-glucose (MNXM1364061) + (-)-medicarpin (MNXM731364) = (-)-Medicocarpin (MNXM2883) + H2O (WATER)
Mass and charge balanced.
Compounds:
- D-glucose (MNXM1364061; chebi:4167), C6H12O6, charge 0, SMILES OC[C@H]1OC(O)[C@H](O)[C@@H](O)[C@@H]1O
- (-)-medicarpin (MNXM731364; chebi:100), C16H14O4, charge 0, SMILES COC1=CC=C2C(=C1)O[C@H]1C3=C(C=C(O)C=C3)OC[C@@H]21
- (-)-Medicocarpin (MNXM2883; chebi:80390), C22H24O9, charge 0, SMILES COC1=CC2=C(C=C1)[C@@H]1COC3=CC(O[C@@H]4O[C@H](CO)[C@@H](O)[C@H](O)[C@H]4O)=CC=C3[C@@H]1O2
- H2O (WATER; mnx:WATER), H2O, charge 0, SMILES [H]O[H]

The same reaction in each source database:
- MetaCyc RXN-4207: (-)-medicarpin-3-O-glucoside + H2O => (-)-medicarpin + D-glucopyranose
- ModelSEED rxn41960: H2O + (-)-Medicocarpin = D-Glucose + (-)-Medicarpin
